Prohibitin-HIRA complex
Homo sapiens, CORUM

PHB interacts with the HIRA complex (a histone H3.3 chaperone) and stabilizes the protein levels of HIRA complex components.

Synonyms: PHB-HIRA complex
Functions: nucleosome assembly
Cell line: hESC cell line SHhES8 (human foreskin fibroblast cells); HEK293T cells
Purification: coimmunoprecipitation; pull down
Reference: PMID 27939217

Subunits (4):
- HIRA (histone cell cycle regulator): Protein HIRA
- PHB1 (prohibitin 1): Prohibitin 1
- UBN1 (ubinuclein 1): Ubinuclein-1
- CABIN1 (calcineurin binding protein 1): Calcineurin-binding protein cabin-1
